MNXR155792: Dehydrodolichyl diphosphate synthase

Reaction: 8 diphosphate + Dehydrodolichol diphosphate = farnesyl diphosphate + 8 isopentenyl diphosphate
Not balanced or not checked.

The same reaction in each source database:
- BiGG DHDDS_c (Dehydrodolichyl diphosphate synthase): 8 Diphosphate + Dehydrodolichol diphosphate = Farnesyl diphosphate + 8 Isopentenyl diphosphate
